MNXR154068: Glucuronidation of 5-hydroxy-fluvastatin

Reaction: UDP + 5-hydroxy-fluvastatin-glucuronide = UDP-alpha-D-glucuronate + 5-hydroxy-fluvastatin
Mass and charge balanced.
Compounds:
- UDP (MNXM1102128; chebi:58223), C9H11N2O12P2, charge -3, SMILES O=C1C=CN([C@@H]2O[C@H](COP(=O)([O-])OP(=O)([O-])[O-])[C@@H](O)[C@H]2O)C(=O)N1
- 5-hydroxy-fluvastatin-glucuronide (MNXM744457; biggM:5ohfvsglu), C30H33FNNaO11, charge 0, SMILES CC(C)N1C2=CC=C(OC3OC(C(=O)O)C(O)C(O)C3O)C=C2C(C2=CC=C(F)C=C2)=C1C=CC(O)CC(O)CC(=O)O[Na]
- UDP-alpha-D-glucuronate (MNXM1104890; chebi:58052), C15H19N2O18P2, charge -3, SMILES O=C1C=CN([C@@H]2O[C@H](COP(=O)([O-])OP(=O)([O-])O[C@H]3O[C@H](C(=O)[O-])[C@@H](O)[C@H](O)[C@H]3O)[C@@H](O)[C@H]2O)C(=O)N1
- 5-hydroxy-fluvastatin (MNXM744456; biggM:5ohfvs), C24H25FNNaO5, charge 0, SMILES CC(C)N1C2=CC=C(O)C=C2C(C2=CC=C(F)C=C2)=C1C=CC(O)CC(O)CC(=O)O[Na]

The same reaction in each source database:
- BiGG 5OHFVSGLUhc (Glucuronidation of 5-hydroxy-fluvastatin): H+ + UDP C9H11N2O12P2 + 5-hydroxy-fluvastatin-glucuronide = UDP-D-glucuronate + 5-hydroxy-fluvastatin
